H2-Ab1 (MGI:MGI:103070)
GO-CAM causal activity model. Organism: Mus musculus.

Annotated activities:
- H2-Ab1 acts causally upstream of or within antigen processing and presentation [PMID 9432982]
- H2-Ab1 acts causally upstream of or within antigen processing and presentation of exogenous peptide antigen via MHC class II [PMID 11069069]
- H2-Ab1 acts causally upstream of or within antigen processing and presentation of peptide antigen [PMID 11069069]
- H2-Ab1 acts causally upstream of or within immune response [PMID 1909605]
- H2-Ab1 has peptide antigen binding [PMID 9432982]
- H2-Ab1 has protein binding; input Cd74 [PMID 7985028]
- H2-Ab1 has protein binding [PMID 7985028]
Other statements:
- H2-Ab1 (located in Golgi apparatus (part of B cell)) [PMID 7679955]
- H2-Ab1 (located in early endosome) [PMID 11854359]
- H2-Ab1 (located in external side of plasma membrane (part of B cell)) [PMID 8598040]
- H2-Ab1 (located in external side of plasma membrane (part of dendritic cell)) [PMID 14643301]
- H2-Ab1 (located in external side of plasma membrane (part of lymph node)) [PMID 9492004]
- H2-Ab1 (located in external side of plasma membrane) [PMID 8598041]
- H2-Ab1 (located in intracellular anatomical structure) [PMID 8890155]
- H2-Ab1 (located in membrane) [PMID 7584146]
- H2-Ab1 (located in multivesicular body) [PMID 11854359]
- H2-Ab1 (located in plasma membrane (part of B cell)) [PMID 7679955]
- H2-Ab1 (located in plasma membrane) [PMID 7985028]
- H2-Ab1 (part of MHC class II protein complex (part of lymph node)) [PMID 8598041]
- H2-Ab1 (part of MHC class II protein complex) [PMID 9432982]